L-arginine degradation via ADI pathway in Streptococcus pneumoniae (strain P1031)

Class: Amino-acid degradation

Sub-pathway: carbamoyl phosphate from L-arginine
Step 1 of 2: Arginine deiminase, gene arcA (SPP_2199), UniProt C1CNC2, EC 3.5.3.6
  L-arginine + H2O = L-citrulline + NH4(+) [RHEA:19597]
  Location: Cytoplasm
  Evidence for the pathway: by sequence model
